MNXR170657: reaction in the MetaNetX namespace

Reaction: 2 AH2 (MNXM1105763) + 8-amino-8-demethylriboflavin 5'-phosphate (MNXM1364562) + 2-oxoglutarate (MNXM1368744) + CO2 (MNXM13) = 8-carboxy-8-demethylriboflavin 5'-phosphate (MNXM1364566) + 2 A (MNXM35) + L-glutamate (MNXM741173) + H2O (WATER)
Not balanced or not checked.
Compounds:
- AH2 (MNXM1105763; chebi:17499), H4*, charge 0, SMILES [H][*]([H])([H])[H]
- 8-amino-8-demethylriboflavin 5'-phosphate (MNXM1364562; chebi:139569), C16H17N5O9P, charge -3, SMILES CC1=CC2=C(C=C1N)N(C[C@H](O)[C@H](O)[C@H](O)COP(=O)([O-])[O-])C1=NC(=O)[N-]C(=O)C1=N2
- 2-oxoglutarate (MNXM1368744; chebi:16810), C5H4O5, charge -2, SMILES O=C([O-])CCC(=O)C(=O)[O-]
- CO2 (MNXM13; chebi:16526), CO2, charge 0, SMILES O=C=O
- 8-carboxy-8-demethylriboflavin 5'-phosphate (MNXM1364566; chebi:139571), C17H15N4O11P, charge -4, SMILES CC1=CC2=C(C=C1C(=O)[O-])N(C[C@H](O)[C@H](O)[C@H](O)COP(=O)([O-])[O-])C1=NC(=O)[N-]C(=O)C1=N2
- A (MNXM35; chebi:13193), H4*, charge 0, SMILES [H][*]([H])([H])[H]
- L-glutamate (MNXM741173; chebi:29985), C5H8NO4, charge -1, SMILES [NH3+][C@@H](CCC(=O)[O-])C(=O)[O-]
- H2O (WATER; mnx:WATER), H2O, charge 0, SMILES [H]O[H]

The same reaction in each source database:
- Rhea 56180: 8-carboxy-8-demethylriboflavin 5'-phosphate + L-glutamate + 2 A + H2O = 8-amino-8-demethylriboflavin 5'-phosphate + 2-oxoglutarate + 2 AH2 + CO2
